Drug: Enalapril (INN)
KEGG drug D07892

[Properties]
* Formula: C20H28N2O5
* Exact mass: 376.1998
* Mol weight: 376.45

[Efficacy]
* Antihypertensive, Angiotensin-converting enzyme inhibitor

[Targets]
* ACE (CD143)

[Pathways of the targets]
* Renin-angiotensin system (hsa04614)

[Class]
* Cardiovascular agent
* DG01925  Renin-angiotensin system inhibitor
* DG01501  Angiotensin-converting enzyme inhibitor
* DG03231  Antihypertensive
* DG01501  Angiotensin-converting enzyme inhibitor

[Classification]
* Anatomical Therapeutic Chemical (ATC) classification > C CARDIOVASCULAR SYSTEM > C09 AGENTS ACTING ON THE RENIN-ANGIOTENSIN SYSTEM > C09A ACE INHIBITORS, PLAIN > C09AA ACE inhibitors, plain > C09AA02 Enalapril
* Drug groups > Cardiovascular agent > DG01925  Renin-angiotensin system inhibitor > DG01501  Angiotensin-converting enzyme inhibitor > DG00335  Enalapril
* Drug groups > Cardiovascular agent > DG03231  Antihypertensive > DG01501  Angiotensin-converting enzyme inhibitor > DG00335  Enalapril
* Target-based classification of drugs > Peptidases and inhibitors > Metallo peptidases > Family M2 > ACE (CD143)
* Prodrugs [br08324.html]

[Comment]
* Active form of prodrug: Enalaprilat
* Same as: C06977
* ATC code: C09AA02
* Chemical structure group: DG00335
* Product (DG00335): D00621<JP/US>

[Cross-references]
* CAS: 75847-73-3
* PubChem: 96024588
* ChEBI: 4784
* LigandBox: D07892
* J-GLOBAL: J240.110J
